GJD4 (Homo sapiens): relations recorded in Comparative Toxicogenomics Database
This database curates links between chemicals and genes. Its gene-to-gene pairs are inferred by rule, often only because both genes are linked to the same chemical, so the cited papers may not show a direct effect.

GJD4 is affected by 2-palmitoylglycerol [PMID 37199045]; CGP 52608 [PMID 28238834]; Resveratrol [PMID 23557933]; benzo[a]pyrene [PMID 27901495]; hydralazine [PMID 17183730]; paracetamol [PMID 22230336]; valproic acid [PMID 17183730].
GJD4 is in a complex with RORA.